Curated chemical-gene interactions, Comparative Toxicogenomics Database
Organism: Homo sapiens

Interactions in context:
- AKR1B10 protein results in increased reduction of the compound (PMID 19013440)

Compound: isocaproaldehyde (MeSH C018575)
